gluconeogenesis I

Organism: Saccharomyces cerevisiae S288C
Source: YeastPathways SGD 22.5

Identifier: GLUCONEO-PWY-1
Pathway class: Gluconeogenesis
Evidence: author statement
References: PMID 9467897

Reaction steps:
1. (S)-malate + NAD+ => pyruvate + CO2 + NADH (EC 1.1.1.38; 1.1.1.39-RXN)
   enzyme: malate dehydrogenase, encoded by MAE1 (YKL029C); evidence: experimental, PMID 9603875
   follows step 2
2. hydrogencarbonate + pyruvate + ATP => H+ + oxaloacetate + ADP + phosphate (EC 6.4.1.1; PYRUVATE-CARBOXYLASE-RXN)
   enzyme: pyruvate carboxylase, encoded by PYC2 (YBR218C), PYC1 (YGL062W)
3. (S)-malate + NAD+ <=> oxaloacetate + NADH + H+ (EC 1.1.1.37; MALATE-DEH-RXN)
   enzyme: peroxisome malate dehydrogenase, encoded by MDH3 (YDL078C)
   enzyme: mitochondrial malate dehydrogenase, encoded by MDH1 (YKL085W)
   enzyme: cytosolic malate dehydrogenase, encoded by MDH2 (YOL126C)
   follows step 1
4. oxaloacetate + ATP <=> CO2 + phosphoenolpyruvate + ADP (EC 4.1.1.49; PEPCARBOXYKIN-RXN)
   enzyme: phosphoenolpyruvate carboxylkinase, encoded by PCK1 (YKR097W)
   follows step 2
5. phosphoenolpyruvate + H2O <=> 2-phospho-D-glycerate (EC 4.2.1.11; 2PGADEHYDRAT-RXN)
   enzyme: phosphopyruvate hydratase, encoded by ENO2 (YHR174W), ENO1 (YGR254W)
   enzyme: phophopyruvate hydratase, encoded by ERR3 (YMR323W)
   enzyme: enolase, encoded by ERR2 (YPL281C), ERR1 (YOR393W)
6. 2-phospho-D-glycerate <=> 3-phospho-D-glycerate (EC 5.4.2.11; RXN-15513)
   enzyme: phosphoglycerate mutase (2,3-diphosphoglycerate-dependent), encoded by GPM1 (YKL152C); evidence: experimental, PMID 1386023
7. 3-phospho-D-glycerate + ATP <=> 3-phospho-D-glyceroyl-phosphate + ADP (EC 2.7.2.3; PHOSGLYPHOS-RXN)
   enzyme: 3-phosphoglycerate kinase, encoded by PGK1 (YCR012W)
8. 3-phospho-D-glyceroyl-phosphate + NADH + H+ <=> D-glyceraldehyde 3-phosphate + phosphate + NAD+ (EC 1.2.1.12; GAPOXNPHOSPHN-RXN)
   enzyme: glyceraldehyde-3-phosphate dehydrogenase, encoded by TDH1 (YJL052W), TDH3 (YGR192C)
   enzyme: glyceraldehyde 3-phosphate dehydrogenase, encoded by TDH2 (YJR009C)
9. glycerone phosphate + D-glyceraldehyde 3-phosphate <=> β-D-fructose 1,6-bisphosphate (EC 4.1.2.13; F16ALDOLASE-RXN)
   enzyme: aldolase, encoded by FBA1 (YKL060C)
10. β-D-fructose 1,6-bisphosphate + H2O => β-D-fructofuranose 6-phosphate + phosphate (EC 3.1.3.11; F16BDEPHOS-RXN)
   enzyme: fructose-1,6-bisphosphatase, encoded by FBP1 (YLR377C)
11. β-D-fructofuranose 6-phosphate <=> α-D-glucose 6-phosphate (EC 5.3.1.9; PGLUCISOM-RXN)
   enzyme: glucose-6-phosphate isomerase, encoded by PGI1 (YBR196C); evidence: experimental, PMID 4602031

Genes (20): MAE1, PYC2, PYC1, MDH3, MDH1, MDH2, PCK1, ENO2, ENO1, ERR3, ERR2, ERR1, GPM1, PGK1, TDH1, TDH2, TDH3, FBA1, FBP1, PGI1
